cxl34b.11 (ZFIN:ZDB-GENE-091204-33)
Organism: Danio rerio
Type: Gene Ontology causal activity model

Annotated activities:
- cxl34b.11 has chemokine activity [PMID 18482437]